A human gene variant entry

Variations:
mutations; OmimVar: 608124

Networks:
Glycosaminoglycan biosynthesis (nt06029)

Diseases:
Desbuquois syndrome (H00494)

This variant is XYLT1 mutation.
KEGG variant 64131v1, Homo sapiens
Type: Loss of function
Gene: XYLT1  xylosyltransferase 1

References:
Bui C et al. XYLT1 mutations in Desbuquois dysplasia type 2. Am J Hum Genet 94:405-14 (2014) doi:10.1016/j.ajhg.2014.01.020
Schon S et al. Polymorphisms in the xylosyltransferase genes cause higher serum XT-I activity in patients with pseudoxanthoma elasticum (PXE) and are involved in a severe disease course. J Med Genet 43:745-9 (2006) doi:10.1136/jmg.2006.040972
